CCL1: innate immunity interactions
Curated in InnateDB. Organism: Homo sapiens.

- CCL1 interacts with STAT6 (physical association; CCL1 dna). chromatin immunoprecipitation assay, epithelial cell of lung, lung adenocarcinoma cell line, PMID 21801248
- CCR8 interacts with CCL1 (physical association). experimental interaction detection, PMID 9211859; experimental interaction detection, PMID 9469461; biochemical, PMID 11470772; biochemical, PMID 10910894; competition binding, B cell, PMID 9211859
- Complex of 3 interactors (physical association; CCL1 dna). electrophoretic mobility supershift assay, monocyte, histiocytic lymphoma cell, PMID 17900530